Reaction: S-adenosyl-L-homocysteine (MNXM1102167) + N-methyl-beta-alanine (MNXM12402) + H(+) (MNXM1) = S-adenosyl-L-methionine (MNXM1363767) + beta-alanine (MNXM144)
Mass and charge balanced.

The same reaction in each source database:
- MetaCyc: S-adenosyl-L-methionine + beta-alanine => H+ + N-methyl-beta-alanine + S-adenosyl-L-homocysteine
- ModelSEED: S-Adenosyl-L-methionine + beta-Alanine = S-Adenosyl-homocysteine + H+ + N-methyl-beta-alanine

Names: RXN-6461.c; RXN-6461; rxn1205_x; RXN-6461.d; rxn1205_m; RXN-6461.n; amine N-methyltransferase
EC numbers: 2.1.1.49 (amine N-methyltransferase)
Source identifiers: MetaCyc RXN-6461, ModelSEED rxn24162, ModelSEED rxn32585, ModelSEED rxn32615, ModelSEED rxn32617, ModelSEED rxn38404
MetaNetX MNXR121851
